Regulon: Rex regulon
Organism: Nakamurella multipartita DSM 44233
Source: RegPrecise 3
Regulator type: Transcription factor
Regulation mode: repressor
Size: 18 genes in 3 operons
Method: comparative genomics reconstruction; positions are relative to the first gene's start codon
Biological process: Energy metabolism
Effector: NADH
Regulator family: Rex
Regulator locus tag: Namu_0919
Regulog: Rex - Actinomycetales

Regulated operons:
Operon whiB
  Site: ATGTGAAAGCATTCACAA at -109 (score 5.9)
  whiB (Namu_1412): WhiB-family transcriptional regulator involved in differentiation and sporulation
Operon COG0644-nuoA-nuoB-nuoCD-nuoCD-nuoE-nuoF-nuoG-nuoH-nuoI-nuoJ-nuoK-nuoL-nuoM-nuoN
  Site: TCGTGAACGAATTCACAA at -96 (score 5.9)
  COG0644 (Namu_0973): putative NAD-dependent reductase, COG0644
  nuoA (Namu_0974): NADH ubiquinone oxidoreductase chain A (EC 1.6.5.3)
  nuoB (Namu_0975): NADH-ubiquinone oxidoreductase chain B (EC 1.6.5.3)
  nuoCD (Namu_0976): NADH-ubiquinone oxidoreductase chain C, chainD (EC 1.6.5.3)
  nuoCD (Namu_0977): NADH-ubiquinone oxidoreductase chain C, chainD (EC 1.6.5.3)
  nuoE (Namu_0978): NADH-ubiquinone oxidoreductase chain E (EC 1.6.5.3)
  nuoF (Namu_0979): NADH-ubiquinone oxidoreductase chain F (EC 1.6.5.3)
  nuoG (Namu_0980): NADH-ubiquinone oxidoreductase chain G (EC 1.6.5.3)
  nuoH (Namu_0981): NADH-ubiquinone oxidoreductase chain H (EC 1.6.5.3)
  nuoI (Namu_0982): NADH-quinone oxidoreductase, chain I
  nuoJ (Namu_0983): NADH-ubiquinone oxidoreductase chain J (EC 1.6.5.3)
  nuoK (Namu_0984): NADH-ubiquinone oxidoreductase chain K (EC 1.6.5.3)
  nuoL (Namu_0985): NADH-ubiquinone oxidoreductase chain L (EC 1.6.5.3)
  nuoM (Namu_0986): NADH-ubiquinone oxidoreductase chain M (EC 1.6.5.3)
  nuoN (Namu_0987): NADH-ubiquinone oxidoreductase chain N (EC 1.6.5.3)
Operon rex-hemD
  Site: TTGTGCACGCGTTCACGA at -110 (score 5.4)
  rex (Namu_0919): Redox-sensitive transcriptional regulator Rex
  hemD (Namu_0920): Uroporphyrinogen-III methyltransferase (EC 2.1.1.107) / Uroporphyrinogen-III synthase (EC 4.2.1.75)
